One subsystem of Published model iRS1563, a genome-scale metabolic model of Zea mays: 21 reactions and 19 genes.
The model file names no subsystems; reactions are grouped by the subsystem or pathway that their identifiers have in BiGG, VMH, KEGG or MetaCyc, so a group may be only a fragment of its pathway.

1. L-Phenylalanine:oxygen 2-oxidoreductase (decarboxylating)
   Oxygen + L-Phenylalanine <=> H2O + CO2 + 2-Phenylacetamide  (cytoplasm)

2. L-Phenylalanine:2-oxoglutarate aminotransferase
   2-Oxoglutarate + L-Phenylalanine <=> L-Glutamate + Phenylpyruvate  (cytoplasm)
   Genes: LOC542393 [GRMZM2G473001] or LOC103649899 [GRMZM2G082780] or LOC542393 [GRMZM2G473001] or LOC542393 [GRMZM2G473001]

3. Phenylpyruvate:oxygen oxidoreductase (hydroxylating,decarboxylating)
   Oxygen + Phenylpyruvate => CO2 + 2-Hydroxyphenylacetate  (cytoplasm)
   Genes: LOC100281592 [GRMZM2G140614]

4. phenylpyruvate carboxy-lyase (phenylacetaldehyde-forming)
   H+ + Phenylpyruvate <=> CO2 + Phenylacetaldehyde  (cytoplasm)
   Genes: LOC100191562 [GRMZM2G065635]

5. Phenylacetaldehyde:NAD+ oxidoreductase
   H2O + NAD+ + Phenylacetaldehyde <=> NADH + 2 H+ + Phenylacetic acid  (cytoplasm)
   Genes: LOC100283443 [GRMZM2G449033]

6. rxn03783
   NADH + Oxygen + H+ + Phenylacetic acid => H2O + NAD+ + 2-Hydroxyphenylacetate  (cytoplasm)
   Genes: LOC103627780 [GRMZM2G404762]

7. L-phenylalanine ammonia-lyase (trans-cinnamate-forming)
   L-Phenylalanine <=> NH3 + trans-Cinnamate  (cytoplasm)
   Genes: LOC100279573 [GRMZM2G063851] and LOC100194338 [GRMZM2G064023]

8. rxn01039
   NADH + Acetate + 2 H+ + Benzoate <=> 2 H2O + NAD+ + trans-Cinnamate  (cytoplasm)
   Genes: LOC100273486 [GRMZM2G344476]

9. trans-Cinnamate,NADPH:oxygen oxidoreductase (2-hydroxylating)
   NADPH + Oxygen + H+ + trans-Cinnamate <=> H2O + NADP+ + trans-2-Hydroxycinnamate  (cytoplasm)
   Genes: LOC100191377 [GRMZM2G102548]

10. L-phenylalanine:oxygen oxidoreductase (decarboxylating)
   Oxygen + L-Phenylalanine => CO2 + 2-Phenylacetamide  (cytoplasm)
   Genes: LOC100279573 [GRMZM2G063851] and LOC100194338 [GRMZM2G064023]

11. L-phenylalanine carboxy-lyase (phenylethylamine-forming)
   L-Phenylalanine <=> CO2 + Phenethylamine  (cytoplasm)
   Genes: LOC100191562 [GRMZM2G065635]

12. Succinyl-CoA:acetyl-CoA C-acyltransferase; beta-ketoadipyl-CoA thiolase
   Acetyl-CoA + Succinyl-CoA <=> CoA + 3-Oxoadipyl-CoA  (cytoplasm)
   Genes: LOC100281352 [GRMZM2G473533]

13. (S)-3-hydroxyacyl-CoA:NAD+ oxidoreductase
   NAD+ + (3S)-3-Hydroxyadipyl-CoA <=> NADH + H+ + 3-Oxoadipyl-CoA  (cytoplasm)
   Genes: LOC100273566 [GRMZM2G024482]

14. rxn00970
   NADH + Acetate + 2 H+ + 4-Hydroxybenzoate <=> 2 H2O + NAD+ + 4-Coumarate  (cytoplasm)
   Genes: LOC100191179 [GRMZM2G481843]

15. N-Benzoylglycine amidohydrolase
   H2O + Hippurate <=> Glycine + Benzoate  (cytoplasm)
   Genes: LOC100384851 [GRMZM2G177461]

16. rxn04073
   Glycine + Phenylacetyl-CoA <=> CoA + H+ + Phenylacetylglycine  (cytoplasm)

17. rxn01039
   NADH + Acetate + 2 H+ + Benzoate <=> 2 H2O + NAD+ + trans-Cinnamate  (plastid)
   Genes: LOC100283606 [GRMZM2G380088]

18. 2-oxopent-4-enoate hydratase
   H2O + 2-Hydroxy-2,4-pentadienoate <=> 4-Hydroxy-2-oxopentanoate  (cytoplasm)
   Genes: LOC100284572 [GRMZM2G146437]

19. (3S)-3-hydroxyacyl-CoA hydro-lyase
   H2O + 5-Carboxy-2-pentenoyl-CoA => (3S)-3-Hydroxyadipyl-CoA  (cytoplasm)
   Genes: LOC100285723 [GRMZM2G139041]

20. p-coumaroyl-CoA:caffeoyl-CoA 3-hydroxylase
   p-Coumaroyl-CoA => Caffeoyl-CoA  (cytoplasm)
   Genes: LOC103643202 [GRMZM2G015588]

21. S-Adenosyl-L-methionine:caffeoyl-CoA 3-O-methyltransferase
   S-Adenosyl-L-methionine + Caffeoyl-CoA => S-Adenosyl-L-homocysteine + H+ + Feruloyl-CoA  (cytoplasm)
   Genes: LOC100191523 [GRMZM2G113873]

Genes: LOC542393, LOC103649899, LOC100279573, LOC100194338, LOC100191562, LOC100281352, LOC100191179, LOC100281592, LOC100384851, LOC100273486, LOC100283606, LOC100191523, LOC100191377, LOC100283443, LOC100284572, LOC103627780, LOC100273566, LOC100285723, LOC103643202

Subsystem: Phenylalanine metabolism